Ndp mouse PMID:30988181
Organism: Mus musculus
Type: Gene Ontology causal activity model

Activities in causal order:
1. activity of Ndp [PMID 30988181]
   is causally upstream of or within cellular response to hypoxia [PMID 30988181]

2. activity of Ndp [PMID 30988181]
   is causally upstream of or within gene expression [PMID 30988181]

3. activity of Ndp [PMID 30988181]
   is causally upstream of or within step 4 (gene expression) [PMID 30988181]

4. gene expression
   occurs in: retinal bipolar neuron [PMID 30988181]

5. activity of Ndp [PMID 30988181]
   is causally upstream of or within step 6 (gene expression) [PMID 30988181]

6. gene expression
   occurs in: Mueller cell [PMID 30988181]

7. activity of Ndp [PMID 30988181]
   is causally upstream of or within tricarboxylic acid cycle [PMID 30988181]

8. activity of Ndp [PMID 30988181]
   is causally upstream of or within L-serine metabolic process [PMID 30988181]

9. activity of Ndp [PMID 30988181]
   is causally upstream of or within glycine metabolic process [PMID 30988181]

10. activity of Ndp [PMID 30988181]
   is causally upstream of or within glutathione metabolic process [PMID 30988181]

11. activity of Ndp [PMID 30988181]
   is causally upstream of or within step 12 (cellular response to hypoxia) [PMID 30988181]

12. cellular response to hypoxia
   occurs in: cerebral cortex neuron [PMID 30988181]

Gene products: Ndp